1-carboxy-3-chloro-3,4-dihydroxycyclohexa-1,5-diene (cpd22894) in ModelSEED biochemistry

formula C7H6ClO4, charge -1, mass 190.0; SMILES O=C([O-])C1=C[C@](O)(Cl)[C@@H](O)C=C1; InChIKey XEMKTGYOKZODKM-CAHLUQPWSA-M

Synonyms: 3-chlorobenzoate-cis-3,4-diol

MetaCyc CPD-11221

Formed in:
- O2 + 3-chlorobenzoate + Donor-H2 <=> Acceptor + 1-carboxy-3-chloro-3,4-dihydroxycyclohexa-1,5-diene (rxn20896, EC 1.14.12.-)
- NADH + Cl- + Protocatechuate => NAD + 1-carboxy-3-chloro-3,4-dihydroxycyclohexa-1,5-diene (rxn20898)
Consumed in:
- 1-carboxy-3-chloro-3,4-dihydroxycyclohexa-1,5-diene <=> H+ + Cl- + Protocatechuate (rxn45928)